EC 1.1.3.4: glucose oxidase (BRENDA) (part 10 of 13)

Temperature optimum:
- 20 recombinant wild-type enzyme; Cladosporium neopsychrotolerans [Ge 2020]
- 22 °C (assay at room temperature); Aspergillus niger [Cao 2012]
- 25 °C; Penicillium sp. [Simpson 2007]
- 25 °C (assay at); Penicillium adametzii, Aspergillus niger, Penicillium amagasakiense, Talaromyces funiculosus [Eryomin 2006, Ferreira 2005, Kagan 2013, Zhang 2011, Witt 2000, Kalisz 1991, Semashko 2013, Ansari 2016, Kovacevic 2014, Blazic 2013]
- 25 °C (enzyme-pentacyanoferrate(III)-nucleophilic ligands-complex interaction assay); Aspergillus niger [Tetianec 2005]
- 25 °C (measurements at); Aspergillus niger [Li 2008]
- 28-40 °C (recombinant enzyme); Penicillium amagasakiense [Witt 1998]
- 30 °C; Aspergillus niger [Hashemifard 2010, Altikatoglu 2010, Jithendar 2015, Jagathy 2017]
- 30 °C (assay at); Aspergillus niger [Balistreri 2016, Xu 2017]
- 30 °C (catalytic assay at); Aspergillus niger, Penicillium chrysogenum [Zia 2013]
- 30 °C (immobilized and free form of the enzyme); Penicillium janthinellum [Kozhukharova 1988]
- 30 °C (recombinant enzyme); Penicillium sp. MX3343 [Yuan 2020]
- 30-50 °C (in 100 mM potassium phosphate, pH 5.0); Talaromyces pinophilus [Rando 1997]
- 35 °C; Talaromyces purpureogenus [Nakamatsu 1975]
- 35 °C (assay at); Aspergillus niger [Ritter 2013, Sattari 2013]
- 35-37 °C (assay at); Aspergillus niger [Halalipour 2017]
- 37 °C (antimicrobial and fungicidal assays at); Aspergillus niger, Penicillium chrysogenum [Zia 2013]
- 37 °C (assay at); Penicillium amagasakiense, Aspergillus niger [Suraniti 2013, Marin-Navarro 2015, Vuong 2016]
- 37 °C (recombinant enzyme); Aspergillus niger [Khadivi Derakshan 2017]
- 40 °C; cellular organism, Aspergillus niger [Schepartz 1964, Bhatti 2006, Guo 2010, Wu 2017]
- 40 °C (immobilized on polyacrylamide); Aspergillus niger [Szajani 1987]
- 40 °C (recombinant enzyme); Aspergillus niger [Meng 2014]
- 40 °C (soluble enzyme and immobilized enzyme in collagen); Aspergillus niger [Constantinides 1973]
- 40-50 °C (glycosylated and deglycosylated enzyme); Penicillium amagasakiense [Kalisz 1997]
- 40-60 °C; Aspergillus niger [Kalisz 1990, Bankar 2009]
- 45 °C; Aspergillus niger, Penicillium chrysogenum [Rogalski 1988, Bhatti 2009]
- 45 °C (recombinant enzyme); Talaromyces variabilis [Crognale 2006]
- 50 °C; Pleurotus ostreatus, Aspergillus niger [Shin 1993, Tribst 2014, Belyad 2018]
- 50 °C (recombinant enzyme); Penicillium amagasakiense [Courjean 2011]
- 50-80 °C (temperature profile of soluble and insoluble enzyme complexes, overview); Aspergillus niger [Jan 2006]
- 55 °C; Talaromyces variabilis, Streptomyces coelicolor [Garzillo 1995, Van Hellemond 2009]
- 55 °C (native enzyme); Talaromyces variabilis [Crognale 2006]
- 60 °C; Aspergillus tubingensis [Kriaa 2020b]
- 64 °C (with 2 M CaCl2); Goffeauzyma gastrica [Yuivar 2017]
- 65 °C (rate of oxidation of beta-D-glucose increases up to 65°C); Talaromyces funiculosus [Semashko 2003]
- 70 °C; Aspergillus niger [Courjean 2011]

Temperature range:
- 10-45 °C (70% of maximal activity at 10°C and 45°C); Penicillium sp. [Simpson 2007]
- 10-74 °C (10°C: 13% of maximal activity, 30°C: 28% of maximal activity, 74°C: about 60% of maximal activity); Goffeauzyma gastrica [Yuivar 2017]
- 15-60 °C (activity within this range at pH 5.0); Aspergillus niger [Tribst 2014]
- 16-60 °C (temperature profile, overview); Penicillium adametzii [Eryomin 2006]
- 20-50 °C; Aspergillus niger [Wong 2008]
- 20-60 °C (20°C: about 90% of maximal activity, 55°C: 90% of maximal activity, 60°C: 33% of maximal activity); Aspergillus niger [Jagathy 2017]
- 20-70 °C (activity range, profile overview. About 90% of maximal activity at 20°C, 90% at 55°C, rapid deactivation above); Aspergillus niger [Jithendar 2015]
- 25-50 °C (the activity of the glycosylated and deglycosylated enzyme increases 2fold from 25°C to 55°C); Aspergillus niger [Kalisz 1991]
- 25-60 °C (the activity gradually increases from 25°C to 40°C, but followed by a decrease at higher temperatures); Aspergillus niger [Meng 2014]
- 25-69 °C (at each temperature in the study (25-69.1°C), the catalytic activity of the native, aniline-, or benzoate-modified enzyme increases with high hydrostatic pressure, and reaches a maximum at around 180 MPa. At 180 MPa and 69.1°C, aniline-modified enzyme produces the fastest catalytic rate, followed by benzoate-modified enzyme, and then native enzyme); Aspergillus niger [Halalipour 2020]
- 30-55 °C (temperature profile of recombinant enzyme, overview); Talaromyces variabilis [Crognale 2006]
- 30-60 °C (temperature profile of native enzyme, overview); Talaromyces variabilis [Crognale 2006]
- 4-30 °C (4°C: about 72% of maximal activity, 30°C: maximal activity, recombinant enzyme); Penicillium sp. MX3343 [Yuan 2020]
- 70 °C (pH 5.1, 75% loss of of activity of natural GOD and pmr1DELTA-mutant-derived GOD, 65% loss of activity of hyperglycosylated GOD); Aspergillus niger [Ko 2002]

pI:
- 4.2 (isoelectric focusing); Aspergillus niger [Wong 2008]
- 4.3 (intracellular isozyme 1); Penicillium sp. [Simpson 2007]
- 4.7 (extracellular isozyme 2); Penicillium sp. [Simpson 2007]
- Cladosporium neopsychrotolerans calculated from sequence 4.66 [Ge 2020]

pH stability:
- comparison of soluble and immobilized enzyme; Penicillium janthinellum [Kozhukharova 1988]
- the deglycosylated enzyme is less stable at low pH; Aspergillus niger [Kalisz 1991]
- 1.9 (stable for 1 h, when FAD is added, bound to Blue Dextran); Aspergillus niger [Solomon 1981]
- 10 (at 4°C, 7 months, glycine/NaOH buffer, residual activity of the glycosylated enzyme: less than 1%, residual activity of the deglycosylated enzyme: less than 1%); Penicillium amagasakiense [Kalisz 1997]
- 10 (the native enzyme shows partial unfolding but the deglycosylated form shows a compaction of conformation); Aspergillus niger [Akhtar 2003]
- 11 (at 4°C, 7 months, glycine/NaOH buffer, residual activity of the glycosylated enzyme: less than 1%, residual activity of the deglycosylated enzyme: less than 1%); Penicillium amagasakiense [Kalisz 1997]
- 12 (at 4°C, 7 months, glycine/NaOH buffer, residual activity of the glycosylated enzyme: less than 1%, residual activity of the deglycosylated enzyme: less than 1%); Penicillium amagasakiense [Kalisz 1997]
- 2 (acid-induced unfolding of both forms of enzyme, significant loss of FAD cofactor and secondary structure); Aspergillus niger [Akhtar 2003]
- 2-6 (stable, recombinant enzyme); Penicillium sp. MX3343 [Yuan 2020]
- 2.5 (the BTL wild-type strain enzyme is slightly more stable than the commercially available enzyme); Aspergillus niger [Hatzinikolaou 1996]
- 3 (50% activity); Talaromyces pinophilus [Rando 1997]
- 3 (at 4°C, 7 months, glycine/HCl buffer, residual activity of the glycosylated enzyme: 34%, residual activity of the deglycosylated enzyme: 10%); Penicillium amagasakiense [Kalisz 1997]
- 3 (half-life native enzyme: 166.3 min); Talaromyces variabilis [Crognale 2006]
- 3 (the BTL wild-type strain enzyme is slightly more stable than the commercially available enzyme); Aspergillus niger [Hatzinikolaou 1996]
- 3 12 1 h, stable, mutant enzyme Y169C/A211C; Cladosporium neopsychrotolerans [Ge 2020]
- 3-11 (10% relative activity after 30 min at pH 3.0, 40% relative activity after 30 min at pH 4.0, 50% relative activity after 30 min at pH 5.0, 55% relative activity after 30 min at pH 6.0, 100% activity after 30 min at pH 7.0, 95% relative activity after 30 min at pH 8.0, 75% relative activity after 30 min at pH 9.0, 70% relative activity after 30 min at pH 10.0, 55% relative activity after 30 min at pH 11.0); Aspergillus niger [Hashemifard 2010]
- 3-5 (deglycosylated enzyme, 4°C, 4 months, 65-75% activity retained); Aspergillus niger [Kalisz 1990]
- 3-9 (2 h, 25°C, cell debris, stable, no loss of activity in the range of pH 3.0-7.0, loss of 10% activity at pH 8.0-9.0); Aspergillus niger [Ferreira 2005]
- 3-9 (stable over a large pH range); Aspergillus tubingensis [Kriaa 2020b]
- 3.5-7.5; Penicillium chrysogenum [Eriksson 1987]
- 4 (at 4°C, 7 months, acetate buffer, residual activity of the glycosylated enzyme: 65%, residual activity of the deglycosylated enzyme: 59%); Penicillium amagasakiense [Kalisz 1997]
- 4 (at 4°C, 7 months, glycine/HCl buffer, residual activity of the glycosylated enzyme: 58%, residual activity of the deglycosylated enzyme: 30%); Penicillium amagasakiense [Kalisz 1997]
- 4 (both the BTL wild-type strain enzyme and the commercially available enzyme are stable for at least 48 h); Aspergillus niger [Hatzinikolaou 1996]
- 4 (rapid inactivation below); Aspergillus niger [Rogalski 1988]
- 4-5.5; unidentified [Woodward 1985]
- 4-9 (purified recombinant enzyme, more than 80% of activity is retained after incubation for 1 h at pHs from 4.0 to 9.0 and the maximum activity remains at pH 5.0-8.0); Aspergillus niger [Meng 2014]
- 4.5-5.2 (recombinant enzyme, exhibits more than 80% of the maximum activity); Penicillium amagasakiense [Witt 1998]
- 4.5-6 (the enzyme shows a pH-dependent response to the high pressure homogenization treatment, with reduction or maintenance of activity at pH 4.5-6.0 and a remarkable activity increase (30-300%) at pH 6.5 at all tested temperatures. i.e. 15°C, 50°C and 75°C); Aspergillus niger [Tribst 2014]
- 4.5-7.4 (the poly(methyl methacrylate)-bovine serum albumin particle-adsorbed GOx has a higher catalytic activity at pH 7.4, close to the physiological environment, in comparison with that at pH 4.5); Aspergillus niger [He 2009]
- 4.5-9 (stable); Penicillium adametzii [Eryomin 2006]
- 5 (180 min, 14% loss of activity); Aspergillus niger [Jagathy 2017]
- 5 (at 4°C, 7 months, acetate buffer, residual activity of the glycosylated enzyme: 81%, residual activity of the deglycosylated enzyme: 60%); Penicillium amagasakiense [Kalisz 1997]
- 5 (both the BTL wild-type strain enzyme and the commercially available enzyme are stable for at least 48 h); Aspergillus niger [Hatzinikolaou 1996]
- 5 (deglycosylation has no marked effect on the stability of the enzyme above pH 5); Aspergillus niger [Kalisz 1991]
- 5 (extremely stable, no loss of activity detected after 300 days at 4°C and 30°C); Talaromyces pinophilus [Rando 1997]
- 5-7 (at 40°C, 2 h); Talaromyces purpureogenus [Nakamatsu 1975]
- 5-7 (native and immobilized enzyme); Aspergillus sp. [Karube 1977]
- 5-7 (recombinant enzyme, more than 90% of the residual activity retained after 72 h incubation at room temperature); Penicillium amagasakiense [Witt 1998]
- 5-8; Bombyx mori [Demura 1989]
- 5-8 (native and deglycosylated form); Aspergillus niger [Takegawa 1989]
- 5.5 (180 min, 13% loss of activity); Aspergillus niger [Jagathy 2017]
- 5.5 (50°C, most stable, immobilized enzyme); Aspergillus niger [Szajani 1987]
- 6 (180 min, 11% loss of activity); Aspergillus niger [Jagathy 2017]
- 6 (50°C, most stable at, soluble enzyme); Aspergillus niger [Szajani 1987]
- 6 (at 4°C, 7 months, acetate buffer, residual activity of the glycosylated enzyme: 76%, residual activity of the deglycosylated enzyme: 70%); Penicillium amagasakiense [Kalisz 1997]
- 6 (at 4°C, 7 months, phosphate buffer, residual activity of the glycosylated enzyme: 80%, residual activity of the deglycosylated enzyme: 75%); Penicillium amagasakiense [Kalisz 1997]
- 6 (at pH 6.0 and at 50°C, the half life of the enzyme is about 20 h); Aspergillus niger, Penicillium amagasakiense [Courjean 2011]
- 6 (both the BTL wild-type strain enzyme and the commercially available enzyme are stable for at least 48 h); Aspergillus niger [Hatzinikolaou 1996]
- 6 (extremely stable); Talaromyces pinophilus [Rando 1997]
- 6 9 1 h, stable, recombinant enzyme; Cladosporium neopsychrotolerans [Ge 2020]
- 6-8; Aspergillus niger [Rogalski 1988]
- 6.2-6.5 (recombinant enzyme, exhibits more than 80% of the maximum activity); Penicillium amagasakiense [Witt 1998]
- 7 (above, the recombinant enzyme is slightly less stable than native and deglycosylated enzyme); Penicillium amagasakiense [Witt 1998]
- 7 (at 4°C, 7 months, Tris/HCl buffer, residual activity of the glycosylated enzyme: 71%, residual activity of the deglycosylated enzyme: 70%); Penicillium amagasakiense [Kalisz 1997]
- 7 (at 4°C, 7 months, phosphate buffer, residual activity of the glycosylated enzyme: 88%, residual activity of the deglycosylated enzyme: 87%); Penicillium amagasakiense [Kalisz 1997]
- 7 (half-life native enzyme: 76.3 min); Talaromyces variabilis [Crognale 2006]
- 7.5 (50% activity); Talaromyces pinophilus [Rando 1997]
- 8 (at 4°C, 7 months, TRIS/HCl buffer, residual activity of the glycosylated enzyme: 20%, residual activity of the deglycosylated enzyme: 16%); Penicillium amagasakiense [Kalisz 1997]
- 8 (at 4°C, 7 months, phosphate buffer, residual activity of the glycosylated enzyme: 7%, residual activity of the deglycosylated enzyme: 5%); Penicillium amagasakiense [Kalisz 1997]
- 8 (unstable above); Penicillium amagasakiense [Bentley 1963]
- 9 (at 4°C, 7 months, Tris/HCl buffer, residual activity of the glycosylated enzyme: less than 2%, residual activity of the deglycosylated enzyme: less than 2%); Penicillium amagasakiense [Kalisz 1997]
- 9 (at 4°C, 7 months, glycine/NaOH buffer, residual activity of the glycosylated enzyme: less than 5%, residual activity of the deglycosylated enzyme: less than 5%); Penicillium amagasakiense [Kalisz 1997]
- 9 (at alkaline pH, particularly at and above pH 9.0, the glycosylated and the declycosylated enzyme are relatively unstable); Aspergillus niger [Kalisz 1991]

Thermal stability:
- analysis of thermal inactivation kinetics of enzyme GOD; Aspergillus niger [Sattari 2013]
- comparison of stability of enzyme from different sources; Aspergillus niger, Penicillium amagasakiense [Hayashi 1976]
- enzyme denaturing process at different temperatures, localization of breaking points, analysis by molecular dynamics simulations, overview. Identification of the transition state of protein folding/unfolding, overview; Penicillium amagasakiense [Todde 2014]
- glucose oxidase stabilization against thermal inactivation using high hydrostatic pressure and hydrophobic modification, method development, evaluation, and kinetics of thermal inactivation, detailed overview. Determination of the effect of temperature on the rate constant of inactivation of GOx at each of the selected pressures, and of the pressure effects on the rate constant of inactivation of GOx; Aspergillus niger [Halalipour 2017]
- glucose stabilizes against heat inactivation; Talaromyces purpureogenus [Nakamatsu 1975]
- inactivation of the free enzyme within 10 min. Microencapsulation improves the thermal stability of GOx at temperatures up to 60°C due to stabilization of its active conformation but reduces the thermal stability of laccase because of the increased coordination between poly(ethyleneimine) and copper atoms in the enzyme's active site, 70% remaining activity after 60 min; Aspergillus niger [Zhang 2011]
- native and carbohydrate-depleted enzyme, no decrease of activity after 100 freeze-thaw cycles; Aspergillus niger [Takegawa 1989]
- the enzyme is very stable at cold temperatures; Aspergillus niger [Pazur 1966]
- the irreversible nature of thermal inactivation is caused by a change in the state of association of apoenzyme. The dissociation of FAD results in the loss of secondary and tertiary structure, leading the unfolding and nonspecific aggregation of the enzyme molecule because of hydrophobic interactions of side chains; Aspergillus niger [Gouda 2003]
- thermal denaturation of glucose oxidase is an irreversible transition to the compact denatured form with a defined oligomeric structure that is significantly different from the chemically denatured state of the enzyme, unfolded monomer; Aspergillus niger [Zoldak 2004]
- thermal inactivation thermodynamic parameters of GOx, overview; Aspergillus niger [Jithendar 2015]
- 15-70 °C (the enzyme shows a pH-dependent response to the high pressure homogenization treatment, with reduction or maintenance of activity at pH 4.5-6.0 and a remarkable activity increase (30-300%) at pH 6.5 at all tested temperatures. i.e. 15°C, 50°C and 75°C. The enzyme's thermal tolerance is reduced due to high pressure homogenization treatment and the storage for 24 h at high temperatures of 50°C and 75°C also causes a reduction of activity); Aspergillus niger [Tribst 2014]
- 20 °C (half-life: 29.64h); Aspergillus niger [Jagathy 2017]
- 20-40 °C (50% of enzyme activity is maintained after 90 min incubation at 20-40°C); Aspergillus niger [Belyad 2018]
- 20-60 °C (the activity of recombinant GOD increases slightly at the reaction temperature ranging from 20-40°C, and then falls moderately till 60°C. The recombinant enzyme retains more than 90% of activity within 40°C. Over 30% of activity is lost at 50°C, whereas almost no activity is detected above 60°C); Aspergillus niger [Guo 2010]
- 25 °C (10 h, purified enzyme, stable); Penicillium sp. [Simpson 2007]
- 25-70 °C (70% relative activity after 30 min at 25°C, 100% activity after 30 min at 30°C, 90% relative activity after 30 min at 37°C, 75% relative activity after 30 min at 50°C, 30% relative activity after 30 min at 70°C); Aspergillus niger [Hashemifard 2010]
- 30 °C (after 6 h of incubation the percentage of activity is 79%); Goffeauzyma gastrica [Yuivar 2017]
- 30 °C (half-life: 516.17 h); Aspergillus niger [Jagathy 2017]
- 30 °C (purified enzyme, completely stable for at least 180 min); Aspergillus niger [Jithendar 2015]
- 30 °C (stable for a minimum of 180 min); Aspergillus niger [Jagathy 2017]
- 30-50 °C (purified recombinant free enzyme and immobilized enzyme, the enzyme activity remains rather unchanged from 30-45°C and then drops at higher temperatures. The thermal stability of immobilized GOx is only slightly higher than that of the free enzyme); Aspergillus niger [Balistreri 2016]
- 35 °C (half-life: 78.48 h); Aspergillus niger [Jagathy 2017]
- 35 °C (stable up to); Penicillium amagasakiense [Kim 1991]
- 37 °C (GOD has half-life of approximately 30 min at 37°C, immobilized GOD is more effective for applications at 37°C); Aspergillus niger [Bankar 2009]
- 37 °C (at 37°C and in pH 7.5 buffer, the half life of the native enzyme is 48 h); Aspergillus niger [Courjean 2011]
- 37 °C (at 37°C and in pH 7.5 buffer, the half life of the recombinant enzyme yGOXpenag is 6 h); Penicillium amagasakiense [Courjean 2011]
- 37 °C (half-life of 40 h); Streptomyces coelicolor [Van Hellemond 2009]
- 37 °C (half-life: 30 min, purified enzyme); Penicillium sp. [Simpson 2007]
- 37 °C (loss in specific activity of PEGylated GOx and native GOx in the absence of glucose and at 37°C, the PEGylated enzyme is more stable and retains 62.6% after 24 h and about 40% after 30 days, the native enzyme retains 67.3% after 24 h and about 20% after 30 days, overview); Aspergillus niger [Ritter 2013]
- 4-54 °C (1 h, the enzyme retains at least 80% activity); Goffeauzyma gastrica [Yuivar 2017]
- 40 °C (60 min); Aspergillus niger [Rogalski 1988]
- 40 °C (at or below both the BTL wild-type strain enzyme and the commercially available enzyme are stable for at least 48 h); Aspergillus niger [Hatzinikolaou 1996]
- 40 °C (at pH 2-4 and pH 7-8, half life: less than 1 day); Talaromyces pinophilus [Rando 1997]
- 40 °C (half-life native enzyme: 103 min, half-life recombinant enzyme: 26 min); Talaromyces variabilis [Crognale 2006]
- 40 °C (half-life: 36.42 h); Aspergillus niger [Jagathy 2017]
- 40 °C (purified enzyme, half-life: 30 min); Aspergillus niger [Bhatti 2006]
- 40 °C (up to, soluble enzyme); Aspergillus niger, Penicillium amagasakiense [Szajani 1987, Bentley 1963]
- 40-60 °C (purified recombinant enzyme, more than 90% activity remaining after incubation for 30 min at 50°C and 54% at temperatures up to 55°C); Aspergillus niger [Meng 2014]
- 45 °C (30 min, considerable inactivation); Penicillium amagasakiense [Kim 1991]
- 45 °C (bound to Blue Dextran, in the absence of added FAD, 60% activity retained after 3 h); Aspergillus niger [Solomon 1981]
- 45 °C (half-life native enzyme: 23 min, half-life recombinant enzyme: 3 min); Talaromyces variabilis [Crognale 2006]
- 45 °C (half-life: 18.48 h); Aspergillus niger [Jagathy 2017]
- 45-65 °C (at 45°C the enzyme half-life is 99 min and at 65°C it is 20.38 min under similar conditions); Penicillium chrysogenum [Bhatti 2009]
- 47 °C (after 6 h of incubation the percentage of activity is 68%); Goffeauzyma gastrica [Yuivar 2017]
- 50 °C (at pH 6.0 and at 50°C, the half life of the enzyme is about 20 h, thermal denaturation is observed above 50°C); Penicillium amagasakiense [Courjean 2011]
- 50 °C (both native and carbonhydrate-depleted enzyme retain full activity below); Aspergillus niger [Takegawa 1989]
- 50 °C (half-life of 4 h); Streptomyces coelicolor [Van Hellemond 2009]
- 50 °C (half-life: 11.88 h); Aspergillus niger [Jagathy 2017]
- 50 °C (stable below, pH 5.6 for 15 min); Talaromyces purpureogenus [Nakamatsu 1975]
- 50 °C (stable up to. At 50°C the enzyme is inactivated by 30% over a period of 11 h. The thermal stability is unaffected by the depletion of carbohydrate); Aspergillus niger [Kalisz 1991]

References:
[Demura 1989] Demura, M.; Asakura, T. Immobilization of glucose oxidase with Bombyx mori silk fibroin by only stretching treatment and its application to glucose sensor (1989), Biotechnol. Bioeng., 33, 598-603.
[Takegawa 1989] Takegawa, K.; Fujiwara, K.; Iwahara, S.; Yamamoto, K.; Tochikura, T. Effect of deglycosylation of N-linked sugar chains on glucose oxidase from Aspergillus niger (1989), Biochem. Cell Biol., 67, 460-464.
[Rogalski 1988] Rogalski, J.; Fiedurek, J.; Szczordrak, J.; Kapusta, K.; Leonowicz, A. Optimization of glucose oxidase synthesis in submerged cultures of Aspergillus niger G-13 mutant (1988), Enzyme Microb. Technol., 10, 508-511.
[Kozhukharova 1988] Kozhukharova, A.; Kirova, N.; Popova, Y.; Batsalova, K. Properties of glucose oxidase immobilized in gel of polyvinylalcohol (1988), Biotechnol. Bioeng., 32, 245-248.
[Eriksson 1987] Eriksson, K.O.; Kourteva, I.; Yao, K.; Liao, J.L.; Kilar, F.; Hjerten, S. Application of high-performance chromatographic and electrophoretic methods to the purification and characterization of glucose oxidase and catalase from Penicillium chrysogenum (1987), J. Chromatogr., 397, 239-249.
[Szajani 1987] Szajani, B.; Molnar, A.; Klamar, G.; Kalman, M. Preparation, characterization, and potential application of an immobilized glucose oxidase (1987), Appl. Biochem. Biotechnol., 14, 37-47.
[Woodward 1985] Woodward, J.; Wagner, M.; Lennon, K.W.; Zanin, G.; Scott, M. Coupling of glucose oxidase and Fenton's reaction for a simple and inexpensive assay of beta-glucosidase (1985), Enzyme Microb. Technol., 7, 449-453.
[Solomon 1981] Solomon, B.; Lotan, N.; Katchalski-Katzir, E. Interaction of glucose oxidase with blue dextran (1981), J. Chromatogr., 215, 121-129.
[Karube 1977] Karube, I.; Hirano, K.I.; Suzuki, S. Glucose oxidase pellets (1977), Biotechnol. Bioeng., 19, 1233-1238.
[Constantinides 1973] Constantinides, A.; Vieth, W.R.; Fernandes, P.M. Characterization of glucose oxidase immobilized on collagen (1973), Mol. Cell. Biochem., 1, 127-133.
[Pazur 1966] Pazur, J.H. Glucose oxidase from Aspergillus niger (1966), Methods Enzymol., 9, 82-87.
[Bentley 1963] Bentley, R. Glucose oxidase (1963), The Enzymes, 2nd Ed. (Boyer, P. D. , Lardy, H. , Myrbäck, K. , eds. ), 7, 567-586.
[Nakamatsu 1975] Nakamatsu, T.; Akamatsu, T.; Miyajima, R.; Shio, I. Microbial production of glucose oxidase (1975), Agric. Biol. Chem., 39, 1803-1811.
[Hayashi 1976] Hayashi, S.; Nakamura, S. Comparison of fungal glucose oxidases. Chemical, physicochemical and immunological studies (1976), Biochim. Biophys. Acta, 438, 37-48.
[Kalisz 1990] Kalisz, H.M.; Hecht, H.J.; Schomburg, D.; Schmid, R.D. Crystallization and preliminary X-ray diffraction studies of a deglycosylated glucose oxidase from Aspergillus niger (1990), J. Mol. Biol., 213, 207-209.
[Schepartz 1964] Schepartz, A.I.; Subers, M.H. Glucose oxidase of honey. I. Purification and some general properties of the enzyme (1964), Biochim. Biophys. Acta, 85, 228-237.
[Kim 1991] Kim, J.M.; Schmid, R.D. Comparison of Penicillium amagasakiense glucose oxidase purified as glyco- and aglyco-proteins (1991), FEMS Microbiol. Lett., 78, 221-226.
[Shin 1993] Shin, K.S.; Youn, H.D.; Han, Y.H.; Kang, S.O.; Hah, Y.C. Purification and characterization of D-glucose oxidase from white-rot fungus Pleurotus ostreatus (1993), Eur. J. Biochem., 215, 747-752.
[Garzillo 1995] Garzillo, A.M.V.; Di Paolo, S.; Fenice, M.; Petruccioli, M.; Buonocore, V.; Federici, F. Production, purification and characterization of glucose oxidase from Penicillium variabile P16 (1995), Biotechnol. Appl. Biochem., 22, 169-178.
[Hatzinikolaou 1996] Hatzinikolaou, D.G.; Hansen, O.C.; Macris, B.J.; Tingey, A.; Kekos, D.; Goodenough, P.; Stougaard, P. A new glucose oxidase from Aspergillus niger: characterization and regulation studies of enzyme and gene (1996), Appl. Microbiol. Biotechnol., 46, 371-381.
[Kalisz 1997] Kalisz, H.M.; Hendle, J.; Schmid, R.D. Structural and biochemical properties of glycosylated and deglycosylated glucose oxidase from Penicillium amagasakiense (1997), Appl. Microbiol. Biotechnol., 47, 502-507.
[Rando 1997] Rando, D.; Kohring, G.W.; Giffhorn, F. Production, purification and characterization of glucose oxidase from a newly isolated strain of Penicillium pinophilum (1997), Appl. Microbiol. Biotechnol., 48, 34-40.
[Witt 1998] Witt, S.; Singh, M.; Kalisz, H.M. Structural and kinetic properties of nonglycosylated recombinant Penicillium amagasakiense glucose oxidase expressed in Escherichia coli (1998), Appl. Environ. Microbiol., 64, 1405-1411.
[Semashko 2003] Semashko, T.V.; Mikhailova, R.V.; Eremin, A.N. Extracellular glucose oxidase of Penicillium funiculosum 46.1 (2003), Appl. Biochem. Microbiol., 39, 368-374.
[Akhtar 2003] Akhtar, M.S.; Bhakuni, V. Alkaline treatment has contrasting effects on the structure of deglycosylated and glycosylated forms of glucose oxidase (2003), Arch. Biochem. Biophys., 413, 221-228.
[Gouda 2003] Gouda, M.D.; Singh, S.A.; Rao, A.G.; Thakur, M.S.; Karanth, N.G. Thermal inactivation of glucose oxidase. Mechanism and stabilization using additives (2003), J. Biol. Chem., 278, 24324-24333.
[Zoldak 2004] Zoldak, G.; Zubrik, A.; Musatov, A.; Stupak, M.; Sedlak, E. Irreversible thermal denaturation of glucose oxidase from Aspergillus niger is the transition to the denatured state with residual structure (2004), J. Biol. Chem., 279, 47601-47609.
[Ko 2002] Ko, J.H.; Hahm, M.S.; Kang, H.A.; Nam, S.W.; Chung, B.H. Secretory expression and purification of Aspergillus niger glucose oxidase in Saccharomyces cerevisiae mutant deficient in PMR1 gene (2002), Protein Expr. Purif., 25, 488-493.
[Eryomin 2006] Eryomin, A.N.; Makarenko, M.V.; Zhukovskaya, L.A.; Mikhailova, R.V. Isolation and characterization of extracellular glucose oxidase from Penicillium adametzii LF F-2044.1 (2006), Appl. Biochem. Microbiol., 42, 304-311.
[Tetianec 2005] Tetianec, L.; Kulys, J. Study of kinetics of Aspergillus niger glucose oxidase reaction with pentacyanoferrates containing nucleophilic ligands (2005), Biologija (Vilnius), 4, 43-47.
[Ferreira 2005] Ferreira, L.F.; Taqueda, M.E.; Converti, A.; Vitolo, M.; Pessoa, A. Purification of glucose oxidase from Aspergillus niger by liquid-liquid cationic reversed micelles extraction (2005), Biotechnol. Prog., 21, 868-874.
[Bhatti 2006] Bhatti, H.N.; Madeeha, M.; Asgher, M.; Batool, N. Purification and thermodynamic characterization of glucose oxidase from a newly isolated strain of Aspergillus niger (2006), Can. J. Microbiol., 52, 519-524.
[Crognale 2006] Crognale, S.; Pulci, V.; Brozzoli, V.; Petruccioli, M.; Federici, F. Expression of Penicillium variabile P16 glucose oxidase gene in Pichia pastoris and characterization of the recombinant enzyme (2006), Enzyme Microb. Technol., 39, 1230-1235.
[Simpson 2007] Simpson, C.; Jordaan, J.; Gardiner, N.S.; Whiteley, C. Isolation, purification and characterization of a novel glucose oxidase from Penicillium sp. CBS 120262 optimally active at neutral pH (2007), Protein Expr. Purif., 51, 260-266.
[Jan 2006] Jan, U.; Khan, A.A.; Husain, Q. A study on the comparative stability of insoluble complexes of glucose oxidase obtained with concanavalin A and specific polyclonal antibodies (2006), World J. Microbiol. Biotechnol., 22, 1033-1039.
[Li 2008] Li, J.; Yu, J. Fabrication of Prussian Blue modified ultramicroelectrode for GOD imaging using scanning electrochemical microscopy (2008), Bioelectrochemistry, 72, 102-106.
[Van Hellemond 2009] Van Hellemond, E.; Vermote, L.; Koolen, W.; Sonke, T.; Zandvoort, E.; Heuts, D.; Janssen, D.; Fraaije, M. Exploring the biocatalytic scope of alditol oxidase from Streptomyces coelicolor (2009), Adv. Synth. Catal., 351, 1523-1530.
[Guo 2010] Guo, Y.; Lu, F.; Zhao, H.; Tang, Y.; Lu, Z. Cloning and heterologous expression of glucose oxidase gene from Aspergillus niger Z-25 in Pichia pastoris (2010), Appl. Biochem. Biotechnol., 162, 498-509.
[Wong 2008] Wong, C.M.; Wong, K.H.; Chen, X.D. Glucose oxidase: natural occurrence, function, properties and industrial applications (2008), Appl. Microbiol. Biotechnol., 78, 927-938.
[Bankar 2009] Bankar, S.B.; Bule, M.V.; Singhal, R.S.; Ananthanarayan, L. Glucose oxidase - an overview (2009), Biotechnol. Adv., 27, 489-501.
[He 2009] He, C.; Liu, J.; Xie, L.; Zhang, Q.; Li, C.; Gui, D.; Zhang, G.; Wu, C. Activity and thermal stability improvements of glucose oxidase upon adsorption on core-shell PMMA-BSA nanoparticles (2009), Langmuir, 25, 13456-13460.
[Hashemifard 2010] Hashemifard, N.; Mohsenifar, A.; Ranjbar, B.; Allameh, A.; Lotfi, A.S.; Etemadikia, B. Fabrication and kinetic studies of a novel silver nanoparticles-glucose oxidase bioconjugate (2010), Anal. Chim. Acta, 675, 181-184.
[Altikatoglu 2010] Altikatoglu, M.; Basaran, Y.; Arioz, C.; Ogan, A.; Kuzu, H. Glucose oxidase-dextran conjugates with enhanced stabilities against temperature and pH (2010), Appl. Biochem. Biotechnol., 160, 2187-2197.
[Bhatti 2009] Bhatti, H.; Saleem, N. Characterization of glucose oxidase from Penicillium notatum (2009), Food Technol. Biotechnol., 47, 331-335.
[Courjean 2011] Courjean, O.; Mano, N. Recombinant glucose oxidase from Penicillium amagasakiense for efficient bioelectrochemical applications in physiological conditions (2011), J. Biotechnol., 151, 122-129.
[Cao 2012] Cao, X.; Li, Y.; Zhang, Z.; Yu, J.; Qian, J.; Liu, S. Catalytic activity and stability of glucose oxidase/horseradish peroxidase co-confined in macroporous silica foam (2012), Analyst, 137, 5785-5791.
[Ritter 2013] Ritter, D.W.; Roberts, J.R.; McShane, M.J. Glycosylation site-targeted PEGylation of glucose oxidase retains native enzymatic activity (2013), Enzyme Microb. Technol., 52, 279-285.
[Kagan 2013] Kagan, M.; Kivirand, K.; Rinken, T. Modulation of enzyme catalytic properties and biosensor calibration parameters with chlorides: Studies with glucose oxidase (2013), Enzyme Microb. Technol., 53, 278-282.
[Zhang 2011] Zhang, Y.; Rochefort, D. Activity, conformation and thermal stability of laccase and glucose oxidase in poly(ethyleneimine) microcapsules for immobilization in paper (2011), Process Biochem., 46, 993-1000.
[Witt 2000] Witt, S.; Wohlfahrt, G.; Schomburg, D.; Hecht, H.-J.; Kalisz, H.M. Conserved arginine-516 of Penicillium amagasakiense glucose oxidase is essential for the efficient binding of beta-D-glucose (2000), Biochem. J., 347, 553-559.
[Kalisz 1991] Kalisz, H.M.; Hecht, H.J.; Schomburg, D.; Schmid, R.D. Effects of carbohydrate depletion on the structure, stability and activity of glucose oxidase from Aspergillus niger (1991), Biochim. Biophys. Acta, 1080, 138-142.
[Semashko 2013] Semashko, T.; Mikhailova, R.; Ramanaviciene, A.; Ramanavicius, A. Specificity of glucose oxidase from Penicillium funiculosum 46.1 towards some redox mediators (2013), Appl. Biochem. Biotechnol., 171, 1739-1749 .
[Ansari 2016] Ansari, Z.; Karimi, A.; Ebrahimi, S.; Emami, E. Improvement in ligninolytic activity of Phanerochaete chrysosporium cultures by glucose oxidase (2016), Biochem. Eng. J., 105, 332-338 .
[Halalipour 2017] Halalipour, A.; Duff, M.R.; Howell, E.E.; Reyes-De-Corcuera, J.I. Glucose oxidase stabilization against thermal inactivation using high hydrostatic pressure and hydrophobic modification (2017), Biotechnol. Bioeng., 114, 516-525 .
[Zia 2013] Zia, M.; Riaz, A.; Rasul, S.; Abbas, R. Evaluation of antimicrobial activity of glucose oxidase from Aspergillus niger EBL-A and Penicillium notatum (2013), Braz. Arch. Biol. Technol., 56, 956-961 .
[Suraniti 2013] Suraniti, E.; Courjean, O.; Gounel, S.; Tremey, E.; Mano, N. Uncovering and redesigning a key amino acid of glucose oxidase for improved biotechnological applications (2013), Electroanalysis, 25, 606-611 .
[Balistreri 2016] Balistreri, N.; Gaboriau, D.; Jolivalt, C.; Launay, F. Covalent immobilization of glucose oxidase on mesocellular silica foams Characterization and stability towards temperature and organic solvents (2016), J. Mol. Catal. B, 127, 26-33 .
[Xu 2017] Xu, G.; Xu, Y.; Li, A.; Chen, T.; Liu, J. Enzymatic bioactivity investigation of glucose oxidase modified with hydrophilic or hydrophobic polymers via in situ RAFT polymerization (2017), J. Polym. Sci. A, 55, 1289-1293 .
[Meng 2014] Meng, Y.; Zhao, M.; Yang, M.; Zhang, Q.; Hao, J.; Meng, Y. Production and characterization of recombinant glucose oxidase from Aspergillus niger expressed in Pichia pastoris (2014), Lett. Appl. Microbiol., 58, 393-400 .
[Kovacevic 2014] Kovacevic, G.; Blazic, M.; Draganic, B.; Ostafe, R.; Gavrovic-Jankulovic, M.; Fischer, R.; Prodanovic, R. Cloning, heterologous expression, purification and characterization of M12 mutant of Aspergillus niger glucose oxidase in yeast Pichia pastoris KM71H (2014), Mol. Biotechnol., 56, 305-311 .
[Marin-Navarro 2015] Marin-Navarro, J.; Roupain, N.; Talens-Perales, D.; Polaina, J. Identification and structural analysis of amino acid substitutions that increase the stability and activity of Aspergillus niger glucose oxidase (2015), PLoS ONE, 10, e0144289 .
[Tribst 2014] Tribst, A.A.; Cota, J.; Murakami, M.T.; Cristianini, M. Effects of high pressure homogenization on the activity, stability, kinetics and three-dimensional conformation of a glucose oxidase produced by Aspergillus niger (2014), PLoS ONE, 9, e103410 .
[Blazic 2013] Blazic, M.; Kovacevic, G.; Prodanovic, O.; Ostafe, R.; Gavrovic-Jankulovic, M.; Fischer, R.; Prodanovic, R. Yeast surface display for the expression, purification and characterization of wild-type and B11 mutant glucose oxidases (2013), Protein Expr. Purif., 89, 175-180 .
[Todde 2014] Todde, G.; Hovmoeller, S.; Laaksonen, A.; Mocci, F. Glucose oxidase from Penicillium amagasakiense characterization of the transition state of its denaturation from molecular dynamics simulations (2014), Proteins, 82, 2353-2363 .
[Jithendar 2015] Jithendar, T.; Sairam, K.; Verma, V. Research journal of pharmaceutical, biological and chemical sciences purification, characterization, thermostability and shelf life studies of glucose oxidase from Aspergillus niger PIL7 (2015), Res. J. Pharm. Biol. Chem. Sci., 6, 1666-1678 .
[Vuong 2016] Vuong, T.V.; Foumani, M.; MacCormick, B.; Kwan, R.; Master, E.R. Direct comparison of gluco-oligosaccharide oxidase variants and glucose oxidase substrate range and H2O2 stability (2016), Sci. Rep., 6, 37356 .
[Sattari 2013] Sattari, Z.; Pourfaizi, H.; Dehghan, G.; Amani, M.; Moosavi-Movahedi, A. Thermal inactivation and conformational lock studies on glucose oxidase (2013), Struct. Chem., 24, 1105-1110 .
[Yuivar 2017] Yuivar, Y.; Barahona, S.; Alcaino, J.; Cifuentes, V.; Baeza, M. Biochemical and thermodynamical characterization of glucose oxidase, invertase, and alkaline phosphatase secreted by antarctic yeasts (2017), Front. Mol. Biosci., 4, 86 .
[Kriaa 2020b] Kriaa, M.; Hammami, I.; Sahnoun, M.; Azebou, M.; Triki, M.; Kammoun, R. Purification, biochemical characterization and antifungal activity of a novel Aspergillus tubingensis glucose oxidase steady on broad range of pH and temperatures (2020), Bioprocess Biosyst. Eng., 38, 2155-2166 .
[Halalipour 2020] Halalipour, A.; Duff, M.R.; Howell, E.E.; Reyes-De-Corcuera, J.I. Catalytic activity and stabilization of phenyl-modified glucose oxidase at high hydrostatic pressure (2020), Enzyme Microb. Technol., 137, 109538 .
[Belyad 2018] Belyad, F.; Karkhanei, A.A.; Raheb, J. Expression, characterization and one step purification of heterologous glucose oxidase gene from Aspergillus niger ATCC 9029 in Pichia pastoris (2018), EuPA Open Proteom., 19, 1-5 .
[Ge 2020] Ge, J.; Jiang, X.; Liu, W.; Wang, Y.; Huang, H.; Bai, Y.; Su, X.; Yao, B.; Luo, H. Characterization, stability improvement, and bread baking applications of a novel cold-adapted glucose oxidase from Cladosporium neopsychrotolerans SL16 (2020), Food Chem., 310, 125970 .
[Yuan 2020] Yuan, M.; Ning, C.; Yang, S.; Liang, Q.; Mou, H.; Liu, Z. A new cold-active glucose oxidase from Penicillium high-level expression and application in fish preservation (2020), Front. Microbiol., 11, 606007 .
[Khadivi Derakshan 2017] Khadivi Derakshan, F.; Darvishi, F.; Dezfulian, M.; Madzak, C. Expression and characterization of glucose oxidase from Aspergillus niger in Yarrowia lipolytica (2017), Mol. Biotechnol., 59, 307-314 .
[Jagathy 2017] Jagathy, K.; Kalpana, K.; Rajeshkumar, S. Production, optimization, characterization and immobilization of glucose oxidase from Aspergillus species (2017), Res. J. Pharm. Technol., 10, 1924-1928 .
[Wu 2017] Wu, Y.; Chu, L.; Liu, W.; Jiang, L.; Chen, X.; Wang, Y.; Zhao, Y. The screening of metal ion inhibitors for glucose oxidase based on the peroxidase-like activity of nano-Fe3O4 (2017), RSC Adv., 7, 47309-47315 .